TEX11 (testis expressed 11)
Signalling relations curated in SPIKE. Organism: Homo sapiens.

- Interacts with: TCHP (Y2H) [PMID 16189514, 17145710]; PSENEN (Y2H) [PMID 17145710]; STMN2 (IP) [PMID 16189514, 16713569]; DUSP6 (IP) [PMID 16189514, 16713569]; HYI (IP) [PMID 16713569]; EFHC1 (IP) [PMID 16189514, 16713569]; MAD1L1 (IP) [PMID 16189514, 16713569]; LIN37 (Y2H) [PMID 16189514]; COL20A1 (Y2H) [PMID 16189514, 17145710]; VIL1 (IP) [PMID 16189514, 16713569]; CATSPERT (IP) [PMID 16713569]; RIBC2 (IP) [PMID 16713569]; KIAA0408 (IP) [PMID 16189514, 16713569]; ATXN3 (IP) [PMID 16713569]; CDKN1A (IP) [PMID 16713569]; KIAA1217 (IP) [PMID 16189514, 16713569]; SNX7 (IP) [PMID 16189514, 16713569]; ZNF414 (IP) [PMID 16189514, 16713569]; BORCS8-MEF2B (IP) [PMID 16713569]; TSC22D4 (IP) [PMID 16189514, 16713569]; NRIP1 (IP) [PMID 16189514, 16713569]; NECAB2 (IP) [PMID 16189514, 16713569]; CFAP53 (IP) [PMID 16189514, 16713569]; POM121 (IP) [PMID 16189514, 16713569]